An enzyme

Reaction
trans-2,3-epoxysuccinate + H2O = meso-tartrate

Reactions in KEGG
trans-2,3-Epoxysuccinate + H2O <=> meso-Tartaric acid (R02547)

Substrates
trans-2,3-epoxysuccinate; H2O

Products
meso-tartrate

Pathways
Glyoxylate and dicarboxylate metabolism (map00630)

Name of this enzyme: trans-epoxysuccinate hydrolase
EC 3.3.2.4
Class: Hydrolases > Acting on ether bonds > Ether hydrolases
Systematic name: trans-2,3-epoxysuccinate hydrolase
Also called: trans-epoxysuccinate hydratase; tartrate epoxydase

Comment
Acts on both optical isomers of the substrate.

History
EC 3.3.2.4 created 1984

References
Allen RH and Jakoby WB. Tartaric acid metabolism. IX. Synthesis with tartrate epoxidase. J Biol Chem 244:2078-84 (1969) PMID:5782001
